Organism: Mus musculus

Receptors in cell-cell communication lists:
Plat (Tissue-type plasminogen activator): listed by Yuzwa 2016

Ligand: Serpini1
Protein name: Neuroserpin